Olfr331 (MGI:MGI:3030165)
Organism: Mus musculus
Type: Gene Ontology causal activity model

Annotated activities:
- Or2t49 acts causally upstream of or within sensory perception of smell [PMID 14611657]
- Or2t49 acts causally upstream of or within G protein-coupled receptor signaling pathway [PMID 14611657]
- Or2t49 has olfactory receptor activity [PMID 14611657]
Other statements:
- Or2t49 (located in membrane) [PMID 14611657]